Organism: Arabidopsis thaliana
Source: ATRM (Arabidopsis Transcriptional Regulatory Map)

Repressed targets (1):
- PR1 (AT2G14610), pathogenesis-related protein 1: PMID 18570649

Regulon: WRKY4 regulon
Regulator gene: AT1G13960, WRKY DNA-binding protein 4
